Reactions recorded in HMDB (Homo sapiens)

2,2,2-trifluoro-N-[3-hydroxy-2-(hydroxymethyl)-6-{[(3S)-3,5,12-trihydroxy-10-methoxy-6,11-dioxo-3-[2-(pentanoyloxy)acetyl]-1,2,3,4,6,11-hexahydrotetracen-1-yl]oxy}oxan-4-yl]ethanimidic acid = 2,2,2-trifluoro-N-[2-(hydroxymethyl)-3-(sulfooxy)-6-{[(3S)-3,5,12-trihydroxy-10-methoxy-6,11-dioxo-3-[2-(pentanoyloxy)acetyl]-1,2,3,4,6,11-hexahydrotetracen-1-yl]oxy}oxan-4-yl]ethanimidic acid
2,2,2-trifluoro-N-(3-hydroxy-2-methyl-6-{[(3S)-3,5,8,12-tetrahydroxy-10-methoxy-6,11-dioxo-3-[2-(pentanoyloxy)acetyl]-1,2,3,4,6,11-hexahydrotetracen-1-yl]oxy}oxan-4-yl)ethanimidic acid = 3,4,5-trihydroxy-6-{[(9S)-6,9,11-trihydroxy-7-({5-hydroxy-6-methyl-4-[(2,2,2-trifluoro-1-hydroxyethylidene)amino]oxan-2-yl}oxy)-4-methoxy-5,12-dioxo-9-[2-(pentanoyloxy)acetyl]-5,7,8,9,10,12-hexahydrotetracen-2-yl]oxy}oxane-2-carboxylic acid
2,2,2-trifluoro-N-(3-hydroxy-2-methyl-6-{[(3S)-3,5,8,12-tetrahydroxy-10-methoxy-6,11-dioxo-3-[2-(pentanoyloxy)acetyl]-1,2,3,4,6,11-hexahydrotetracen-1-yl]oxy}oxan-4-yl)ethanimidic acid = 3,4,5-trihydroxy-6-{[(2R)-2,9,12-trihydroxy-4-({5-hydroxy-6-methyl-4-[(2,2,2-trifluoro-1-hydroxyethylidene)amino]oxan-2-yl}oxy)-7-methoxy-6,11-dioxo-2-[2-(pentanoyloxy)acetyl]-1,2,3,4,6,11-hexahydrotetracen-5-yl]oxy}oxane-2-carboxylic acid
2,2,2-trifluoro-N-(3-hydroxy-2-methyl-6-{[(3S)-3,5,8,12-tetrahydroxy-10-methoxy-6,11-dioxo-3-[2-(pentanoyloxy)acetyl]-1,2,3,4,6,11-hexahydrotetracen-1-yl]oxy}oxan-4-yl)ethanimidic acid = 3,4,5-trihydroxy-6-{[(3S)-3,8,12-trihydroxy-1-({5-hydroxy-6-methyl-4-[(2,2,2-trifluoro-1-hydroxyethylidene)amino]oxan-2-yl}oxy)-10-methoxy-6,11-dioxo-3-[2-(pentanoyloxy)acetyl]-1,2,3,4,6,11-hexahydrotetracen-5-yl]oxy}oxane-2-carboxylic acid
2,2,2-trifluoro-N-(3-hydroxy-2-methyl-6-{[(3S)-3,5,8,12-tetrahydroxy-10-methoxy-6,11-dioxo-3-[2-(pentanoyloxy)acetyl]-1,2,3,4,6,11-hexahydrotetracen-1-yl]oxy}oxan-4-yl)ethanimidic acid = 2,2,2-trifluoro-N-[2-methyl-3-(sulfooxy)-6-{[(3S)-3,5,8,12-tetrahydroxy-10-methoxy-6,11-dioxo-3-[2-(pentanoyloxy)acetyl]-1,2,3,4,6,11-hexahydrotetracen-1-yl]oxy}oxan-4-yl]ethanimidic acid
2,2,2-trifluoro-N-(3-hydroxy-2-methyl-6-{[(3S)-3,5,9,12-tetrahydroxy-10-methoxy-6,11-dioxo-3-[2-(pentanoyloxy)acetyl]-1,2,3,4,6,11-hexahydrotetracen-1-yl]oxy}oxan-4-yl)ethanimidic acid = 3,4,5-trihydroxy-6-{[(8S)-6,8,11-trihydroxy-10-({5-hydroxy-6-methyl-4-[(2,2,2-trifluoro-1-hydroxyethylidene)amino]oxan-2-yl}oxy)-1-methoxy-5,12-dioxo-8-[2-(pentanoyloxy)acetyl]-5,7,8,9,10,12-hexahydrotetracen-2-yl]oxy}oxane-2-carboxylic acid
2,2,2-trifluoro-N-(3-hydroxy-2-methyl-6-{[(3S)-3,5,9,12-tetrahydroxy-10-methoxy-6,11-dioxo-3-[2-(pentanoyloxy)acetyl]-1,2,3,4,6,11-hexahydrotetracen-1-yl]oxy}oxan-4-yl)ethanimidic acid = 3,4,5-trihydroxy-6-{[(2R)-2,8,12-trihydroxy-4-({5-hydroxy-6-methyl-4-[(2,2,2-trifluoro-1-hydroxyethylidene)amino]oxan-2-yl}oxy)-7-methoxy-6,11-dioxo-2-[2-(pentanoyloxy)acetyl]-1,2,3,4,6,11-hexahydrotetracen-5-yl]oxy}oxane-2-carboxylic acid
2,2,2-trifluoro-N-(3-hydroxy-2-methyl-6-{[(3S)-3,5,9,12-tetrahydroxy-10-methoxy-6,11-dioxo-3-[2-(pentanoyloxy)acetyl]-1,2,3,4,6,11-hexahydrotetracen-1-yl]oxy}oxan-4-yl)ethanimidic acid = 3,4,5-trihydroxy-6-{[(3S)-3,9,12-trihydroxy-1-({5-hydroxy-6-methyl-4-[(2,2,2-trifluoro-1-hydroxyethylidene)amino]oxan-2-yl}oxy)-10-methoxy-6,11-dioxo-3-[2-(pentanoyloxy)acetyl]-1,2,3,4,6,11-hexahydrotetracen-5-yl]oxy}oxane-2-carboxylic acid
2,2,2-trifluoro-N-(3-hydroxy-2-methyl-6-{[(3S)-3,5,9,12-tetrahydroxy-10-methoxy-6,11-dioxo-3-[2-(pentanoyloxy)acetyl]-1,2,3,4,6,11-hexahydrotetracen-1-yl]oxy}oxan-4-yl)ethanimidic acid = 2,2,2-trifluoro-N-[2-methyl-3-(sulfooxy)-6-{[(3S)-3,5,9,12-tetrahydroxy-10-methoxy-6,11-dioxo-3-[2-(pentanoyloxy)acetyl]-1,2,3,4,6,11-hexahydrotetracen-1-yl]oxy}oxan-4-yl]ethanimidic acid
2,2,2-trifluoro-N-(3-hydroxy-2-methyl-6-{[(3R)-3,4,5,12-tetrahydroxy-10-methoxy-6,11-dioxo-3-[2-(pentanoyloxy)acetyl]-1,2,3,4,6,11-hexahydrotetracen-1-yl]oxy}oxan-4-yl)ethanimidic acid = 3,4,5-trihydroxy-6-{[(2S)-1,2,12-trihydroxy-4-({5-hydroxy-6-methyl-4-[(2,2,2-trifluoro-1-hydroxyethylidene)amino]oxan-2-yl}oxy)-7-methoxy-6,11-dioxo-2-[2-(pentanoyloxy)acetyl]-1,2,3,4,6,11-hexahydrotetracen-5-yl]oxy}oxane-2-carboxylic acid
2,2,2-trifluoro-N-(3-hydroxy-2-methyl-6-{[(3R)-3,4,5,12-tetrahydroxy-10-methoxy-6,11-dioxo-3-[2-(pentanoyloxy)acetyl]-1,2,3,4,6,11-hexahydrotetracen-1-yl]oxy}oxan-4-yl)ethanimidic acid = 3,4,5-trihydroxy-6-{[(3R)-3,4,12-trihydroxy-1-({5-hydroxy-6-methyl-4-[(2,2,2-trifluoro-1-hydroxyethylidene)amino]oxan-2-yl}oxy)-10-methoxy-6,11-dioxo-3-[2-(pentanoyloxy)acetyl]-1,2,3,4,6,11-hexahydrotetracen-5-yl]oxy}oxane-2-carboxylic acid
2,2,2-trifluoro-N-(3-hydroxy-2-methyl-6-{[(3R)-3,4,5,12-tetrahydroxy-10-methoxy-6,11-dioxo-3-[2-(pentanoyloxy)acetyl]-1,2,3,4,6,11-hexahydrotetracen-1-yl]oxy}oxan-4-yl)ethanimidic acid = 2,2,2-trifluoro-N-(3-hydroxy-2-methyl-6-{[(3R)-3,5,12-trihydroxy-10-methoxy-6,11-dioxo-3-[2-(pentanoyloxy)acetyl]-4-(sulfooxy)-1,2,3,4,6,11-hexahydrotetracen-1-yl]oxy}oxan-4-yl)ethanimidic acid
2,2,2-trifluoro-N-(3-hydroxy-2-methyl-6-{[(3R)-3,4,5,12-tetrahydroxy-10-methoxy-6,11-dioxo-3-[2-(pentanoyloxy)acetyl]-1,2,3,4,6,11-hexahydrotetracen-1-yl]oxy}oxan-4-yl)ethanimidic acid = 2,2,2-trifluoro-N-[2-methyl-3-(sulfooxy)-6-{[(3R)-3,4,5,12-tetrahydroxy-10-methoxy-6,11-dioxo-3-[2-(pentanoyloxy)acetyl]-1,2,3,4,6,11-hexahydrotetracen-1-yl]oxy}oxan-4-yl]ethanimidic acid
2,2,2-trifluoro-N-(3-hydroxy-2-methyl-6-{[(3S)-3,5,12-trihydroxy-3-{2-[(4-hydroxypentanoyl)oxy]acetyl}-10-methoxy-6,11-dioxo-1,2,3,4,6,11-hexahydrotetracen-1-yl]oxy}oxan-4-yl)ethanimidic acid = 6-{[(2R)-2,12-dihydroxy-4-({5-hydroxy-6-methyl-4-[(2,2,2-trifluoro-1-hydroxyethylidene)amino]oxan-2-yl}oxy)-2-{2-[(4-hydroxypentanoyl)oxy]acetyl}-7-methoxy-6,11-dioxo-1,2,3,4,6,11-hexahydrotetracen-5-yl]oxy}-3,4,5-trihydroxyoxane-2-carboxylic acid
2,2,2-trifluoro-N-(3-hydroxy-2-methyl-6-{[(3S)-3,5,12-trihydroxy-3-{2-[(4-hydroxypentanoyl)oxy]acetyl}-10-methoxy-6,11-dioxo-1,2,3,4,6,11-hexahydrotetracen-1-yl]oxy}oxan-4-yl)ethanimidic acid = 6-{[(3S)-3,12-dihydroxy-1-({5-hydroxy-6-methyl-4-[(2,2,2-trifluoro-1-hydroxyethylidene)amino]oxan-2-yl}oxy)-3-{2-[(4-hydroxypentanoyl)oxy]acetyl}-10-methoxy-6,11-dioxo-1,2,3,4,6,11-hexahydrotetracen-5-yl]oxy}-3,4,5-trihydroxyoxane-2-carboxylic acid
2,2,2-trifluoro-N-(3-hydroxy-2-methyl-6-{[(3S)-3,5,12-trihydroxy-3-{2-[(4-hydroxypentanoyl)oxy]acetyl}-10-methoxy-6,11-dioxo-1,2,3,4,6,11-hexahydrotetracen-1-yl]oxy}oxan-4-yl)ethanimidic acid = 2,2,2-trifluoro-N-(3-hydroxy-2-methyl-6-{[(3S)-3,5,12-trihydroxy-10-methoxy-6,11-dioxo-3-(2-{[4-(sulfooxy)pentanoyl]oxy}acetyl)-1,2,3,4,6,11-hexahydrotetracen-1-yl]oxy}oxan-4-yl)ethanimidic acid
2,2,2-trifluoro-N-(3-hydroxy-2-methyl-6-{[(3S)-3,5,12-trihydroxy-3-{2-[(4-hydroxypentanoyl)oxy]acetyl}-10-methoxy-6,11-dioxo-1,2,3,4,6,11-hexahydrotetracen-1-yl]oxy}oxan-4-yl)ethanimidic acid = 2,2,2-trifluoro-N-[2-methyl-3-(sulfooxy)-6-{[(3S)-3,5,12-trihydroxy-3-{2-[(4-hydroxypentanoyl)oxy]acetyl}-10-methoxy-6,11-dioxo-1,2,3,4,6,11-hexahydrotetracen-1-yl]oxy}oxan-4-yl]ethanimidic acid
2,2,2-trifluoro-N-(3-hydroxy-2-methyl-6-{[(3S)-3,5,12-trihydroxy-3-{2-[(5-hydroxypentanoyl)oxy]acetyl}-10-methoxy-6,11-dioxo-1,2,3,4,6,11-hexahydrotetracen-1-yl]oxy}oxan-4-yl)ethanimidic acid = 6-{[(2R)-2,12-dihydroxy-4-({5-hydroxy-6-methyl-4-[(2,2,2-trifluoro-1-hydroxyethylidene)amino]oxan-2-yl}oxy)-2-{2-[(5-hydroxypentanoyl)oxy]acetyl}-7-methoxy-6,11-dioxo-1,2,3,4,6,11-hexahydrotetracen-5-yl]oxy}-3,4,5-trihydroxyoxane-2-carboxylic acid
2,2,2-trifluoro-N-(3-hydroxy-2-methyl-6-{[(3S)-3,5,12-trihydroxy-3-{2-[(5-hydroxypentanoyl)oxy]acetyl}-10-methoxy-6,11-dioxo-1,2,3,4,6,11-hexahydrotetracen-1-yl]oxy}oxan-4-yl)ethanimidic acid = 6-{[(3S)-3,12-dihydroxy-1-({5-hydroxy-6-methyl-4-[(2,2,2-trifluoro-1-hydroxyethylidene)amino]oxan-2-yl}oxy)-3-{2-[(5-hydroxypentanoyl)oxy]acetyl}-10-methoxy-6,11-dioxo-1,2,3,4,6,11-hexahydrotetracen-5-yl]oxy}-3,4,5-trihydroxyoxane-2-carboxylic acid
2,2,2-trifluoro-N-(3-hydroxy-2-methyl-6-{[(3S)-3,5,12-trihydroxy-3-{2-[(5-hydroxypentanoyl)oxy]acetyl}-10-methoxy-6,11-dioxo-1,2,3,4,6,11-hexahydrotetracen-1-yl]oxy}oxan-4-yl)ethanimidic acid = 2,2,2-trifluoro-N-(3-hydroxy-2-methyl-6-{[(3S)-3,5,12-trihydroxy-10-methoxy-6,11-dioxo-3-(2-{[5-(sulfooxy)pentanoyl]oxy}acetyl)-1,2,3,4,6,11-hexahydrotetracen-1-yl]oxy}oxan-4-yl)ethanimidic acid
2,2,2-trifluoro-N-(3-hydroxy-2-methyl-6-{[(3S)-3,5,12-trihydroxy-3-{2-[(5-hydroxypentanoyl)oxy]acetyl}-10-methoxy-6,11-dioxo-1,2,3,4,6,11-hexahydrotetracen-1-yl]oxy}oxan-4-yl)ethanimidic acid = 2,2,2-trifluoro-N-[2-methyl-3-(sulfooxy)-6-{[(3S)-3,5,12-trihydroxy-3-{2-[(5-hydroxypentanoyl)oxy]acetyl}-10-methoxy-6,11-dioxo-1,2,3,4,6,11-hexahydrotetracen-1-yl]oxy}oxan-4-yl]ethanimidic acid
2,2,2-trifluoro-N-(3-hydroxy-2-methyl-6-{[(3S)-3,5,12-trihydroxy-3-{2-[(2-hydroxypentanoyl)oxy]acetyl}-10-methoxy-6,11-dioxo-1,2,3,4,6,11-hexahydrotetracen-1-yl]oxy}oxan-4-yl)ethanimidic acid = 6-{[(2R)-2,12-dihydroxy-4-({5-hydroxy-6-methyl-4-[(2,2,2-trifluoro-1-hydroxyethylidene)amino]oxan-2-yl}oxy)-2-{2-[(2-hydroxypentanoyl)oxy]acetyl}-7-methoxy-6,11-dioxo-1,2,3,4,6,11-hexahydrotetracen-5-yl]oxy}-3,4,5-trihydroxyoxane-2-carboxylic acid
2,2,2-trifluoro-N-(3-hydroxy-2-methyl-6-{[(3S)-3,5,12-trihydroxy-3-{2-[(2-hydroxypentanoyl)oxy]acetyl}-10-methoxy-6,11-dioxo-1,2,3,4,6,11-hexahydrotetracen-1-yl]oxy}oxan-4-yl)ethanimidic acid = 6-{[(3R)-3,12-dihydroxy-1-({5-hydroxy-6-methyl-4-[(2,2,2-trifluoro-1-hydroxyethylidene)amino]oxan-2-yl}oxy)-3-{2-[(2-hydroxypentanoyl)oxy]acetyl}-10-methoxy-6,11-dioxo-1,2,3,4,6,11-hexahydrotetracen-5-yl]oxy}-3,4,5-trihydroxyoxane-2-carboxylic acid
2,2,2-trifluoro-N-(3-hydroxy-2-methyl-6-{[(3S)-3,5,12-trihydroxy-3-{2-[(2-hydroxypentanoyl)oxy]acetyl}-10-methoxy-6,11-dioxo-1,2,3,4,6,11-hexahydrotetracen-1-yl]oxy}oxan-4-yl)ethanimidic acid = 2,2,2-trifluoro-N-(3-hydroxy-2-methyl-6-{[(3S)-3,5,12-trihydroxy-10-methoxy-6,11-dioxo-3-(2-{[2-(sulfooxy)pentanoyl]oxy}acetyl)-1,2,3,4,6,11-hexahydrotetracen-1-yl]oxy}oxan-4-yl)ethanimidic acid
2,2,2-trifluoro-N-(3-hydroxy-2-methyl-6-{[(3S)-3,5,12-trihydroxy-3-{2-[(2-hydroxypentanoyl)oxy]acetyl}-10-methoxy-6,11-dioxo-1,2,3,4,6,11-hexahydrotetracen-1-yl]oxy}oxan-4-yl)ethanimidic acid = 2,2,2-trifluoro-N-[2-methyl-3-(sulfooxy)-6-{[(3S)-3,5,12-trihydroxy-3-{2-[(2-hydroxypentanoyl)oxy]acetyl}-10-methoxy-6,11-dioxo-1,2,3,4,6,11-hexahydrotetracen-1-yl]oxy}oxan-4-yl]ethanimidic acid
2,2,2-trifluoro-N-(3-hydroxy-2-methyl-6-{[(3S)-3,5,10,12-tetrahydroxy-6,11-dioxo-3-[2-(pentanoyloxy)acetyl]-1,2,3,4,6,11-hexahydrotetracen-1-yl]oxy}oxan-4-yl)ethanimidic acid = 3,4,5-trihydroxy-6-{[(8S)-6,8,11-trihydroxy-10-({5-hydroxy-6-methyl-4-[(2,2,2-trifluoro-1-hydroxyethylidene)amino]oxan-2-yl}oxy)-5,12-dioxo-8-[2-(pentanoyloxy)acetyl]-5,7,8,9,10,12-hexahydrotetracen-1-yl]oxy}oxane-2-carboxylic acid
2,2,2-trifluoro-N-(3-hydroxy-2-methyl-6-{[(3S)-3,5,10,12-tetrahydroxy-6,11-dioxo-3-[2-(pentanoyloxy)acetyl]-1,2,3,4,6,11-hexahydrotetracen-1-yl]oxy}oxan-4-yl)ethanimidic acid = 3,4,5-trihydroxy-6-{[(2R)-2,7,12-trihydroxy-4-({5-hydroxy-6-methyl-4-[(2,2,2-trifluoro-1-hydroxyethylidene)amino]oxan-2-yl}oxy)-6,11-dioxo-2-[2-(pentanoyloxy)acetyl]-1,2,3,4,6,11-hexahydrotetracen-5-yl]oxy}oxane-2-carboxylic acid
2,2,2-trifluoro-N-(3-hydroxy-2-methyl-6-{[(3S)-3,5,10,12-tetrahydroxy-6,11-dioxo-3-[2-(pentanoyloxy)acetyl]-1,2,3,4,6,11-hexahydrotetracen-1-yl]oxy}oxan-4-yl)ethanimidic acid = 3,4,5-trihydroxy-6-{[(3S)-3,10,12-trihydroxy-1-({5-hydroxy-6-methyl-4-[(2,2,2-trifluoro-1-hydroxyethylidene)amino]oxan-2-yl}oxy)-6,11-dioxo-3-[2-(pentanoyloxy)acetyl]-1,2,3,4,6,11-hexahydrotetracen-5-yl]oxy}oxane-2-carboxylic acid
2,2,2-trifluoro-N-(3-hydroxy-2-methyl-6-{[(3S)-3,5,10,12-tetrahydroxy-6,11-dioxo-3-[2-(pentanoyloxy)acetyl]-1,2,3,4,6,11-hexahydrotetracen-1-yl]oxy}oxan-4-yl)ethanimidic acid = 2,2,2-trifluoro-N-[2-methyl-3-(sulfooxy)-6-{[(3S)-3,5,10,12-tetrahydroxy-6,11-dioxo-3-[2-(pentanoyloxy)acetyl]-1,2,3,4,6,11-hexahydrotetracen-1-yl]oxy}oxan-4-yl]ethanimidic acid
2,2,2-trifluoro-N-(3-hydroxy-2-methylidene-6-{[(3S)-3,5,12-trihydroxy-10-methoxy-6,11-dioxo-3-[2-(pentanoyloxy)acetyl]-1,2,3,4,6,11-hexahydrotetracen-1-yl]oxy}oxan-4-yl)ethanimidic acid = 6-{[(2R)-2,12-dihydroxy-4-({5-hydroxy-6-methylidene-4-[(2,2,2-trifluoro-1-hydroxyethylidene)amino]oxan-2-yl}oxy)-7-methoxy-6,11-dioxo-2-[2-(pentanoyloxy)acetyl]-1,2,3,4,6,11-hexahydrotetracen-5-yl]oxy}-3,4,5-trihydroxyoxane-2-carboxylic acid
2,2,2-trifluoro-N-(3-hydroxy-2-methylidene-6-{[(3S)-3,5,12-trihydroxy-10-methoxy-6,11-dioxo-3-[2-(pentanoyloxy)acetyl]-1,2,3,4,6,11-hexahydrotetracen-1-yl]oxy}oxan-4-yl)ethanimidic acid = 6-{[(3S)-3,12-dihydroxy-1-({5-hydroxy-6-methylidene-4-[(2,2,2-trifluoro-1-hydroxyethylidene)amino]oxan-2-yl}oxy)-10-methoxy-6,11-dioxo-3-[2-(pentanoyloxy)acetyl]-1,2,3,4,6,11-hexahydrotetracen-5-yl]oxy}-3,4,5-trihydroxyoxane-2-carboxylic acid
2,2,2-trifluoro-N-(3-hydroxy-2-methylidene-6-{[(3S)-3,5,12-trihydroxy-10-methoxy-6,11-dioxo-3-[2-(pentanoyloxy)acetyl]-1,2,3,4,6,11-hexahydrotetracen-1-yl]oxy}oxan-4-yl)ethanimidic acid = 2,2,2-trifluoro-N-[2-methylidene-3-(sulfooxy)-6-{[(3S)-3,5,12-trihydroxy-10-methoxy-6,11-dioxo-3-[2-(pentanoyloxy)acetyl]-1,2,3,4,6,11-hexahydrotetracen-1-yl]oxy}oxan-4-yl]ethanimidic acid
2,2,2-trifluoro-N-(3-hydroxy-2-methyl-6-{[(3S)-3,5,12-trihydroxy-10-methoxy-6,11-dioxo-3-[2-(pent-4-enoyloxy)acetyl]-1,2,3,4,6,11-hexahydrotetracen-1-yl]oxy}oxan-4-yl)ethanimidic acid = 6-{[(2R)-2,12-dihydroxy-4-({5-hydroxy-6-methyl-4-[(2,2,2-trifluoro-1-hydroxyethylidene)amino]oxan-2-yl}oxy)-7-methoxy-6,11-dioxo-2-[2-(pent-4-enoyloxy)acetyl]-1,2,3,4,6,11-hexahydrotetracen-5-yl]oxy}-3,4,5-trihydroxyoxane-2-carboxylic acid
2,2,2-trifluoro-N-(3-hydroxy-2-methyl-6-{[(3S)-3,5,12-trihydroxy-10-methoxy-6,11-dioxo-3-[2-(pent-4-enoyloxy)acetyl]-1,2,3,4,6,11-hexahydrotetracen-1-yl]oxy}oxan-4-yl)ethanimidic acid = 6-{[(3S)-3,12-dihydroxy-1-({5-hydroxy-6-methyl-4-[(2,2,2-trifluoro-1-hydroxyethylidene)amino]oxan-2-yl}oxy)-10-methoxy-6,11-dioxo-3-[2-(pent-4-enoyloxy)acetyl]-1,2,3,4,6,11-hexahydrotetracen-5-yl]oxy}-3,4,5-trihydroxyoxane-2-carboxylic acid
2,2,2-trifluoro-N-(3-hydroxy-2-methyl-6-{[(3S)-3,5,12-trihydroxy-10-methoxy-6,11-dioxo-3-[2-(pent-4-enoyloxy)acetyl]-1,2,3,4,6,11-hexahydrotetracen-1-yl]oxy}oxan-4-yl)ethanimidic acid = 2,2,2-trifluoro-N-[2-methyl-3-(sulfooxy)-6-{[(3S)-3,5,12-trihydroxy-10-methoxy-6,11-dioxo-3-[2-(pent-4-enoyloxy)acetyl]-1,2,3,4,6,11-hexahydrotetracen-1-yl]oxy}oxan-4-yl]ethanimidic acid
2,2,2-trifluoro-N-[3-hydroxy-2-(hydroxymethyl)-6-{[(3S)-3,5,12-trihydroxy-3-(2-hydroxyacetyl)-10-methoxy-6,11-dioxo-1,2,3,4,6,11-hexahydrotetracen-1-yl]oxy}oxan-4-yl]ethanimidic acid = 6-{[(2R)-2,12-dihydroxy-4-{[5-hydroxy-6-(hydroxymethyl)-4-[(2,2,2-trifluoro-1-hydroxyethylidene)amino]oxan-2-yl]oxy}-2-(2-hydroxyacetyl)-7-methoxy-6,11-dioxo-1,2,3,4,6,11-hexahydrotetracen-5-yl]oxy}-3,4,5-trihydroxyoxane-2-carboxylic acid
2,2,2-trifluoro-N-[3-hydroxy-2-(hydroxymethyl)-6-{[(3S)-3,5,12-trihydroxy-3-(2-hydroxyacetyl)-10-methoxy-6,11-dioxo-1,2,3,4,6,11-hexahydrotetracen-1-yl]oxy}oxan-4-yl]ethanimidic acid = 6-{[(3S)-3,12-dihydroxy-1-{[5-hydroxy-6-(hydroxymethyl)-4-[(2,2,2-trifluoro-1-hydroxyethylidene)amino]oxan-2-yl]oxy}-3-(2-hydroxyacetyl)-10-methoxy-6,11-dioxo-1,2,3,4,6,11-hexahydrotetracen-5-yl]oxy}-3,4,5-trihydroxyoxane-2-carboxylic acid
2,2,2-trifluoro-N-[3-hydroxy-2-(hydroxymethyl)-6-{[(3S)-3,5,12-trihydroxy-3-(2-hydroxyacetyl)-10-methoxy-6,11-dioxo-1,2,3,4,6,11-hexahydrotetracen-1-yl]oxy}oxan-4-yl]ethanimidic acid = 2,2,2-trifluoro-N-{3-hydroxy-2-[(sulfooxy)methyl]-6-{[(3S)-3,5,12-trihydroxy-3-(2-hydroxyacetyl)-10-methoxy-6,11-dioxo-1,2,3,4,6,11-hexahydrotetracen-1-yl]oxy}oxan-4-yl}ethanimidic acid
2,2,2-trifluoro-N-[3-hydroxy-2-(hydroxymethyl)-6-{[(3S)-3,5,12-trihydroxy-3-(2-hydroxyacetyl)-10-methoxy-6,11-dioxo-1,2,3,4,6,11-hexahydrotetracen-1-yl]oxy}oxan-4-yl]ethanimidic acid = 2,2,2-trifluoro-N-[3-hydroxy-2-(hydroxymethyl)-6-{[(3S)-3,5,12-trihydroxy-10-methoxy-6,11-dioxo-3-[2-(sulfooxy)acetyl]-1,2,3,4,6,11-hexahydrotetracen-1-yl]oxy}oxan-4-yl]ethanimidic acid
2,2,2-trifluoro-N-[3-hydroxy-2-(hydroxymethyl)-6-{[(3S)-3,5,12-trihydroxy-3-(2-hydroxyacetyl)-10-methoxy-6,11-dioxo-1,2,3,4,6,11-hexahydrotetracen-1-yl]oxy}oxan-4-yl]ethanimidic acid = 2,2,2-trifluoro-N-[2-(hydroxymethyl)-3-(sulfooxy)-6-{[(3S)-3,5,12-trihydroxy-3-(2-hydroxyacetyl)-10-methoxy-6,11-dioxo-1,2,3,4,6,11-hexahydrotetracen-1-yl]oxy}oxan-4-yl]ethanimidic acid
2,2,2-trifluoro-N-(3-hydroxy-2-methyl-6-{[(3S)-3,5,8,12-tetrahydroxy-3-(2-hydroxyacetyl)-10-methoxy-6,11-dioxo-1,2,3,4,6,11-hexahydrotetracen-1-yl]oxy}oxan-4-yl)ethanimidic acid = 3,4,5-trihydroxy-6-{[(9S)-6,9,11-trihydroxy-7-({5-hydroxy-6-methyl-4-[(2,2,2-trifluoro-1-hydroxyethylidene)amino]oxan-2-yl}oxy)-9-(2-hydroxyacetyl)-4-methoxy-5,12-dioxo-5,7,8,9,10,12-hexahydrotetracen-2-yl]oxy}oxane-2-carboxylic acid
2,2,2-trifluoro-N-(3-hydroxy-2-methyl-6-{[(3S)-3,5,8,12-tetrahydroxy-3-(2-hydroxyacetyl)-10-methoxy-6,11-dioxo-1,2,3,4,6,11-hexahydrotetracen-1-yl]oxy}oxan-4-yl)ethanimidic acid = 3,4,5-trihydroxy-6-{[(2R)-2,9,12-trihydroxy-4-({5-hydroxy-6-methyl-4-[(2,2,2-trifluoro-1-hydroxyethylidene)amino]oxan-2-yl}oxy)-2-(2-hydroxyacetyl)-7-methoxy-6,11-dioxo-1,2,3,4,6,11-hexahydrotetracen-5-yl]oxy}oxane-2-carboxylic acid
2,2,2-trifluoro-N-(3-hydroxy-2-methyl-6-{[(3S)-3,5,8,12-tetrahydroxy-3-(2-hydroxyacetyl)-10-methoxy-6,11-dioxo-1,2,3,4,6,11-hexahydrotetracen-1-yl]oxy}oxan-4-yl)ethanimidic acid = 3,4,5-trihydroxy-6-{[(3S)-3,8,12-trihydroxy-1-({5-hydroxy-6-methyl-4-[(2,2,2-trifluoro-1-hydroxyethylidene)amino]oxan-2-yl}oxy)-3-(2-hydroxyacetyl)-10-methoxy-6,11-dioxo-1,2,3,4,6,11-hexahydrotetracen-5-yl]oxy}oxane-2-carboxylic acid
2,2,2-trifluoro-N-(3-hydroxy-2-methyl-6-{[(3S)-3,5,8,12-tetrahydroxy-3-(2-hydroxyacetyl)-10-methoxy-6,11-dioxo-1,2,3,4,6,11-hexahydrotetracen-1-yl]oxy}oxan-4-yl)ethanimidic acid = 2,2,2-trifluoro-N-(3-hydroxy-2-methyl-6-{[(3S)-3,5,8,12-tetrahydroxy-10-methoxy-6,11-dioxo-3-[2-(sulfooxy)acetyl]-1,2,3,4,6,11-hexahydrotetracen-1-yl]oxy}oxan-4-yl)ethanimidic acid
2,2,2-trifluoro-N-(3-hydroxy-2-methyl-6-{[(3S)-3,5,8,12-tetrahydroxy-3-(2-hydroxyacetyl)-10-methoxy-6,11-dioxo-1,2,3,4,6,11-hexahydrotetracen-1-yl]oxy}oxan-4-yl)ethanimidic acid = 2,2,2-trifluoro-N-[2-methyl-3-(sulfooxy)-6-{[(3S)-3,5,8,12-tetrahydroxy-3-(2-hydroxyacetyl)-10-methoxy-6,11-dioxo-1,2,3,4,6,11-hexahydrotetracen-1-yl]oxy}oxan-4-yl]ethanimidic acid
2,2,2-trifluoro-N-(3-hydroxy-2-methyl-6-{[(3S)-3,5,9,12-tetrahydroxy-3-(2-hydroxyacetyl)-10-methoxy-6,11-dioxo-1,2,3,4,6,11-hexahydrotetracen-1-yl]oxy}oxan-4-yl)ethanimidic acid = 3,4,5-trihydroxy-6-{[(8S)-6,8,11-trihydroxy-10-({5-hydroxy-6-methyl-4-[(2,2,2-trifluoro-1-hydroxyethylidene)amino]oxan-2-yl}oxy)-8-(2-hydroxyacetyl)-1-methoxy-5,12-dioxo-5,7,8,9,10,12-hexahydrotetracen-2-yl]oxy}oxane-2-carboxylic acid
2,2,2-trifluoro-N-(3-hydroxy-2-methyl-6-{[(3S)-3,5,9,12-tetrahydroxy-3-(2-hydroxyacetyl)-10-methoxy-6,11-dioxo-1,2,3,4,6,11-hexahydrotetracen-1-yl]oxy}oxan-4-yl)ethanimidic acid = 3,4,5-trihydroxy-6-{[(2R)-2,8,12-trihydroxy-4-({5-hydroxy-6-methyl-4-[(2,2,2-trifluoro-1-hydroxyethylidene)amino]oxan-2-yl}oxy)-2-(2-hydroxyacetyl)-7-methoxy-6,11-dioxo-1,2,3,4,6,11-hexahydrotetracen-5-yl]oxy}oxane-2-carboxylic acid
2,2,2-trifluoro-N-(3-hydroxy-2-methyl-6-{[(3S)-3,5,9,12-tetrahydroxy-3-(2-hydroxyacetyl)-10-methoxy-6,11-dioxo-1,2,3,4,6,11-hexahydrotetracen-1-yl]oxy}oxan-4-yl)ethanimidic acid = 3,4,5-trihydroxy-6-{[(3S)-3,9,12-trihydroxy-1-({5-hydroxy-6-methyl-4-[(2,2,2-trifluoro-1-hydroxyethylidene)amino]oxan-2-yl}oxy)-3-(2-hydroxyacetyl)-10-methoxy-6,11-dioxo-1,2,3,4,6,11-hexahydrotetracen-5-yl]oxy}oxane-2-carboxylic acid
2,2,2-trifluoro-N-(3-hydroxy-2-methyl-6-{[(3S)-3,5,9,12-tetrahydroxy-3-(2-hydroxyacetyl)-10-methoxy-6,11-dioxo-1,2,3,4,6,11-hexahydrotetracen-1-yl]oxy}oxan-4-yl)ethanimidic acid = 2,2,2-trifluoro-N-(3-hydroxy-2-methyl-6-{[(3S)-3,5,9,12-tetrahydroxy-10-methoxy-6,11-dioxo-3-[2-(sulfooxy)acetyl]-1,2,3,4,6,11-hexahydrotetracen-1-yl]oxy}oxan-4-yl)ethanimidic acid
2,2,2-trifluoro-N-(3-hydroxy-2-methyl-6-{[(3S)-3,5,9,12-tetrahydroxy-3-(2-hydroxyacetyl)-10-methoxy-6,11-dioxo-1,2,3,4,6,11-hexahydrotetracen-1-yl]oxy}oxan-4-yl)ethanimidic acid = 2,2,2-trifluoro-N-[2-methyl-3-(sulfooxy)-6-{[(3S)-3,5,9,12-tetrahydroxy-3-(2-hydroxyacetyl)-10-methoxy-6,11-dioxo-1,2,3,4,6,11-hexahydrotetracen-1-yl]oxy}oxan-4-yl]ethanimidic acid
2,2,2-trifluoro-N-(3-hydroxy-2-methyl-6-{[(3R)-3,4,5,12-tetrahydroxy-3-(2-hydroxyacetyl)-10-methoxy-6,11-dioxo-1,2,3,4,6,11-hexahydrotetracen-1-yl]oxy}oxan-4-yl)ethanimidic acid = 3,4,5-trihydroxy-6-{[(2S)-1,2,12-trihydroxy-4-({5-hydroxy-6-methyl-4-[(2,2,2-trifluoro-1-hydroxyethylidene)amino]oxan-2-yl}oxy)-2-(2-hydroxyacetyl)-7-methoxy-6,11-dioxo-1,2,3,4,6,11-hexahydrotetracen-5-yl]oxy}oxane-2-carboxylic acid
2,2,2-trifluoro-N-(3-hydroxy-2-methyl-6-{[(3R)-3,4,5,12-tetrahydroxy-3-(2-hydroxyacetyl)-10-methoxy-6,11-dioxo-1,2,3,4,6,11-hexahydrotetracen-1-yl]oxy}oxan-4-yl)ethanimidic acid = 3,4,5-trihydroxy-6-{[(3R)-3,4,12-trihydroxy-1-({5-hydroxy-6-methyl-4-[(2,2,2-trifluoro-1-hydroxyethylidene)amino]oxan-2-yl}oxy)-3-(2-hydroxyacetyl)-10-methoxy-6,11-dioxo-1,2,3,4,6,11-hexahydrotetracen-5-yl]oxy}oxane-2-carboxylic acid
2,2,2-trifluoro-N-(3-hydroxy-2-methyl-6-{[(3R)-3,4,5,12-tetrahydroxy-3-(2-hydroxyacetyl)-10-methoxy-6,11-dioxo-1,2,3,4,6,11-hexahydrotetracen-1-yl]oxy}oxan-4-yl)ethanimidic acid = 2,2,2-trifluoro-N-(3-hydroxy-2-methyl-6-{[(3R)-3,4,5,12-tetrahydroxy-10-methoxy-6,11-dioxo-3-[2-(sulfooxy)acetyl]-1,2,3,4,6,11-hexahydrotetracen-1-yl]oxy}oxan-4-yl)ethanimidic acid
2,2,2-trifluoro-N-(3-hydroxy-2-methyl-6-{[(3R)-3,4,5,12-tetrahydroxy-3-(2-hydroxyacetyl)-10-methoxy-6,11-dioxo-1,2,3,4,6,11-hexahydrotetracen-1-yl]oxy}oxan-4-yl)ethanimidic acid = 2,2,2-trifluoro-N-(3-hydroxy-2-methyl-6-{[(3R)-3,5,12-trihydroxy-3-(2-hydroxyacetyl)-10-methoxy-6,11-dioxo-4-(sulfooxy)-1,2,3,4,6,11-hexahydrotetracen-1-yl]oxy}oxan-4-yl)ethanimidic acid
2,2,2-trifluoro-N-(3-hydroxy-2-methyl-6-{[(3R)-3,4,5,12-tetrahydroxy-3-(2-hydroxyacetyl)-10-methoxy-6,11-dioxo-1,2,3,4,6,11-hexahydrotetracen-1-yl]oxy}oxan-4-yl)ethanimidic acid = 2,2,2-trifluoro-N-[2-methyl-3-(sulfooxy)-6-{[(3R)-3,4,5,12-tetrahydroxy-3-(2-hydroxyacetyl)-10-methoxy-6,11-dioxo-1,2,3,4,6,11-hexahydrotetracen-1-yl]oxy}oxan-4-yl]ethanimidic acid
2,2,2-trifluoro-N-(3-hydroxy-2-methyl-6-{[(3S)-3,5,10,12-tetrahydroxy-3-(2-hydroxyacetyl)-6,11-dioxo-1,2,3,4,6,11-hexahydrotetracen-1-yl]oxy}oxan-4-yl)ethanimidic acid = 3,4,5-trihydroxy-6-{[(8S)-6,8,11-trihydroxy-10-({5-hydroxy-6-methyl-4-[(2,2,2-trifluoro-1-hydroxyethylidene)amino]oxan-2-yl}oxy)-8-(2-hydroxyacetyl)-5,12-dioxo-5,7,8,9,10,12-hexahydrotetracen-1-yl]oxy}oxane-2-carboxylic acid
2,2,2-trifluoro-N-(3-hydroxy-2-methyl-6-{[(3S)-3,5,10,12-tetrahydroxy-3-(2-hydroxyacetyl)-6,11-dioxo-1,2,3,4,6,11-hexahydrotetracen-1-yl]oxy}oxan-4-yl)ethanimidic acid = 3,4,5-trihydroxy-6-{[(2R)-2,7,12-trihydroxy-4-({5-hydroxy-6-methyl-4-[(2,2,2-trifluoro-1-hydroxyethylidene)amino]oxan-2-yl}oxy)-2-(2-hydroxyacetyl)-6,11-dioxo-1,2,3,4,6,11-hexahydrotetracen-5-yl]oxy}oxane-2-carboxylic acid
2,2,2-trifluoro-N-(3-hydroxy-2-methyl-6-{[(3S)-3,5,10,12-tetrahydroxy-3-(2-hydroxyacetyl)-6,11-dioxo-1,2,3,4,6,11-hexahydrotetracen-1-yl]oxy}oxan-4-yl)ethanimidic acid = 3,4,5-trihydroxy-6-{[(3S)-3,10,12-trihydroxy-1-({5-hydroxy-6-methyl-4-[(2,2,2-trifluoro-1-hydroxyethylidene)amino]oxan-2-yl}oxy)-3-(2-hydroxyacetyl)-6,11-dioxo-1,2,3,4,6,11-hexahydrotetracen-5-yl]oxy}oxane-2-carboxylic acid
2,2,2-trifluoro-N-(3-hydroxy-2-methyl-6-{[(3S)-3,5,10,12-tetrahydroxy-3-(2-hydroxyacetyl)-6,11-dioxo-1,2,3,4,6,11-hexahydrotetracen-1-yl]oxy}oxan-4-yl)ethanimidic acid = 2,2,2-trifluoro-N-(3-hydroxy-2-methyl-6-{[(3S)-3,5,10,12-tetrahydroxy-6,11-dioxo-3-[2-(sulfooxy)acetyl]-1,2,3,4,6,11-hexahydrotetracen-1-yl]oxy}oxan-4-yl)ethanimidic acid
2,2,2-trifluoro-N-(3-hydroxy-2-methyl-6-{[(3S)-3,5,10,12-tetrahydroxy-3-(2-hydroxyacetyl)-6,11-dioxo-1,2,3,4,6,11-hexahydrotetracen-1-yl]oxy}oxan-4-yl)ethanimidic acid = 2,2,2-trifluoro-N-[2-methyl-3-(sulfooxy)-6-{[(3S)-3,5,10,12-tetrahydroxy-3-(2-hydroxyacetyl)-6,11-dioxo-1,2,3,4,6,11-hexahydrotetracen-1-yl]oxy}oxan-4-yl]ethanimidic acid